Alanine and Aspartate Metabolism in Streptomyces albus J1074
Subsystem of Salb-GEM, a genome-scale metabolic model of Streptomyces albus J1074. It holds 6 reactions and 8 genes.
The model file names no subsystems; reactions are grouped by the subsystem or pathway that their identifiers have in BiGG, VMH, KEGG or MetaCyc, so a group may be only a fragment of its pathway.

reaction | equation | compartment | EC | gene rule | PMID
ALAR: alanine racemase | L-Alanine <-> D-Alanine | cytoplasm | 5.1.1.1 | XNR_3784 | -
ALATA_L: L-alanine transaminase | 2-Oxoglutarate + L-Alanine <-> L-Glutamate + Pyruvate | cytoplasm | 2.6.1.2 | XNR_2513 or XNR_4064 | -
ASPTA: aspartate transaminase | 2-Oxoglutarate + L-Aspartate <-> L-Glutamate + Oxaloacetate | cytoplasm | 2.6.1.1 | XNR_3189 or XNR_3703 | -
ASPO1: L-aspartate oxidase | L-Aspartate + H2O + O2 -> Hydrogen peroxide + Ammonium + Oxaloacetate | cytoplasm | 1.4.3.16 | XNR_3474 | -
ASPT: aspartate ammonia-lyase | L-Aspartate <-> Fumarate + Ammonium | cytoplasm | 4.3.1.1 | XNR_4132 | -
ASNS1: asparagine synthase (glutamine-hydrolysing) | L-Aspartate + ATP + L-Glutamine + H2O -> AMP + L-Asparagine + L-Glutamate + H+ + Diphosphate | cytoplasm | 6.3.5.4 | XNR_2842 | -